Organism: Escherichia coli K-12 MG1655
EC: 1.6.5.-, 1.7.1.17
General function: response to oxidative stress
Specific function: Catalyzes the reductive cleavage of azo bond in aromatic azo compounds to the corresponding amines. Requires NADH, but not NADPH, as an electron donor for its activity. The enzyme can reduce ethyl red and methyl red, but is not able to convert sulfonated azo dyes.

Gene Ontology
Function: azobenzene reductase activity; electron carrier activity; FMN binding; FMN reductase activity; oxidoreductase activity, acting on NAD(P)H, NAD(P) as acceptor; oxidoreductase activity, acting on NAD(P)H, quinone or similar compound as acceptor; response to oxidative stress

Protein: FMN-dependent NADH-azoreductase (azoR, b1412, UniProt P41407)